BANP: innate immunity interactions
Curated in InnateDB. Organism: Homo sapiens.

ALAS2 interacts with BANP (physical association). two hybrid, PMID 25416956